Translocator outer membrane protein PopD precursor PepD (popD, PA1709); also called pepD

Organism: Pseudomonas aeruginosa PAO1
Location: Extracellular
General function: translocation of peptides or proteins into host
Specific function: chaperone binding